Caption: A schematic of the metabolic pathway that transforms cholesterol into primary and secondary bile acids through processing in the liver and the intestines. Structures of primary and secondary bile acids to illustrated to show their similarities.
Paper: Evaluating the Structural Complexity of Isomeric Bile Acids with Ion Mobility Spectrometry. Xueyun Zheng, et al. Anal Bioanal Chem. ;411(19):4673-4682. PMC6612315, F1
Pathway figure: Schematic of the metabolic pathway that transforms cholesterol into primary and secondary bile acids through processing in the liver and the intestines
